Ras homolog gene family, member F
KEGG ortholog K07872
Symbol: RHOF, RIF

Functional classification
KEGG Orthology (KO) > Brite Hierarchies > Protein families: genetic information processing > Membrane trafficking
KEGG Orthology (KO) > Brite Hierarchies > Protein families: signaling and cellular processes > GTP-binding proteins
Membrane trafficking > Exocytosis > Small GTPases and associated proteins > Rho GTPases
GTP-binding proteins > Small (monomeric) G-proteins > Rho Family > Others

Genes in model organisms
Homo sapiens (human): RHOF
Mus musculus (house mouse): Rhof
Rattus norvegicus (rat): Rhof
Danio rerio (zebrafish): rhof

References
Ellis S and Mellor H. The novel Rho-family GTPase rif regulates coordinated actin-based membrane rearrangements. Curr Biol 10:1387-90 (2000) doi:10.1016/s0960-9822(00)00777-6
